nuclear integrity
Signalling relations curated in SPIKE. Organism: Homo sapiens.

- Upstream: LMNA activates (+) nuclear integrity [Verstraeten 2007, PMID 17504143]